Organism: Callistephus chinensis (China aster) (Callistemma chinense)

Member: Chalcone--flavanone isomerase, gene CHI, UniProt Q42663, EC 5.5.1.6
  a chalcone = a flavanone.
  Function: Catalyzes the intramolecular cyclization of bicyclic chalcones into tricyclic (S)-flavanones. Responsible for the isomerization of 4,2',4',6'-tetrahydroxychalcone (also termed chalcone) into naringenin (By similarity).
Member: Chalcone synthase, gene CHS, UniProt P48385, EC 2.3.1.74
  (E)-4-coumaroyl-CoA + 3 malonyl-CoA + 3 H(+) = 2',4,4',6'-tetrahydroxychalcone + 3 CO2 + 4 CoA [RHEA:11128]
Member: Naringenin,2-oxoglutarate 3-dioxygenase, gene FHT, UniProt Q05963, EC 1.14.11.9
  a (2S)-flavan-4-one + 2-oxoglutarate + O2 = a (2R,3R)-dihydroflavonol + succinate + CO2 [RHEA:18621]
  Cofactors: Fe(2+), L-ascorbate
  Function: Catalyzes the 3-beta-hydroxylation of 2S-flavanones to 2R,3R-dihydroflavonols which are intermediates in the biosynthesis of flavonols, anthocyanidins, catechins and proanthocyanidins in plants.

Pathway: flavonoid biosynthesis (secondary metabolite biosynthesis) in Callistephus chinensis (China aster) (Callistemma chinense).
